Relations of Homo sapiens TMEM54 in Comparative Toxicogenomics Database, through Pathway Commons
Gene-to-gene relations here were derived automatically, often by joining two papers through a shared chemical. They need not mean that one gene acts on the other.

TMEM54 has its expression controlled by NOG [PMID 27188386].
TMEM54 is affected by 5-aza-2'-deoxycytidine [PMID 23300844]; all-trans-retinoic acid [PMID 23724009]; atrazine [PMID 22378314, 25929836]; benzo[a]pyrene [PMID 27901495]; butan-1-ol [PMID 29432896]; cisplatin [PMID 23300844]; copper(II) sulfate [PMID 19549813]; cyclosporin A [PMID 20106945, 25562108]; diethylstilbestrol [PMID 36621641]; dinophysistoxin 1 [PMID 28939011]; dorsomorphin [PMID 27188386]; doxorubicin [PMID 29803840]; entinostat [PMID 27188386]; genistein [PMID 19371625]; isobutanol [PMID 29432896]; ketoconazole [PMID 36621641]; paracetamol [PMID 22230336]; pentanal [PMID 26079696]; quercetin [PMID 21632981]; rotenone [PMID 29955902]; sodium arsenite [PMID 34032870]; valproic acid [PMID 23179753, 24383497, 24935251, 25979313, 26272509, 27188386 and 1 more]; zearalenone [PMID 19371625].